Blood vessel development enabled by crip2 Drer
GO-CAM causal activity model. Organism: Danio rerio.

Activities:
1. activity of crip2 [mutant phenotype: PMID 40074973]
   is causally upstream of or within blood vessel development [mutant phenotype: PMID 40074973]

Gene products: crip2